MNXR107129: pyruvate:[dihydrolipoyllysine-residue acetyltransferase]-lipoyllysine 2-oxidoreductase (decarboxylating, acceptor-acetylating)

Reaction: CO2 + [Dihydrolipoyllysine-residue acetyltransferase] S-acetyldihydrolipoyllysine = pyruvate + Enzyme N6-(lipoyl)lysine
Not balanced or not checked.
Compounds:
- CO2 (MNXM13; chebi:16526), CO2, charge 0, SMILES O=C=O
- [Dihydrolipoyllysine-residue acetyltransferase] S-acetyldihydrolipoyllysine (MNXM738857; keggC:C16255), C10H18NO2S2*, charge 0, SMILES [*]NC(=O)CCCC[C@@H](S)CCSC(C)=O
- pyruvate (MNXM23; chebi:15361), C3H3O3, charge -1, SMILES CC(=O)C(=O)[O-]
- Enzyme N6-(lipoyl)lysine (MNXM741250; keggC:C15972), C8H14NOS2*, charge 0, SMILES [*]NC(=O)CCCC[C@@H]1CCSS1
EC numbers: 1.2.4.1 (pyruvate dehydrogenase (acetyl-transferring))

The same reaction in each source database:
- KEGG R01699 (pyruvate:[dihydrolipoyllysine-residue acetyltransferase]-lipoyllysine 2-oxidoreductase (decarboxylating, acceptor-acetylating)): Pyruvate + Enzyme N6-(lipoyl)lysine <=> [Dihydrolipoyllysine-residue acetyltransferase] S-acetyldihydrolipoyllysine + CO2
